A compound

Properties
Formula: C21H36O10
Exact mass: 448.2308
Mol weight: 448.50

The compound described above: Atractyloside A
KEGG compound C17858

Cross-references
PubChem: 163311859
KNApSAcK: C00031609
